Spermidine (cpd00264) in ModelSEED biochemistry

formula C7H22N3, charge 3, mass 148.0; SMILES [NH3+]CCCC[NH2+]CCC[NH3+]; InChIKey ATHGHQPFGPMSJY-UHFFFAOYSA-Q

Synonyms: (4-azaniumylbutyl)(3-azaniumylpropyl)azanium; N-(3-aminopropyl)butane-1,4-diamine; N-(3-Aminopropyl)-1,4-butane-diamine; N-(3-ammoniopropyl)butane-1,4-diaminium

KEGG C00315; MetaCyc SPERMIDINE; ChEBI 57834; BiGG spmd

Formed in:
- H2O + N1-Acetylspermidine <=> Acetate + Spermidine (rxn01402, EC 3.5.1.48)
- H2O + Glutathionylspermidine <=> GSH + Spermidine (rxn01404, EC 3.5.1.-, 3.5.1.78)
- Putrescine + S-Adenosylmethioninamine => H+ + 5-Methylthioadenosine + Spermidine (rxn01406, EC 2.5.1.16)
- H2O + N8-Acetylspermidine <=> Acetate + Spermidine (rxn05052, EC 3.5.1.48)
- H2O [inside] + ATP [inside] + Spermidine [outside] => ADP [inside] + Phosphate [inside] + H+ [inside] + Spermidine [inside] (rxn05175, EC 3.6.3.31)
- H+ [outside] + Spermidine [inside] <=> H+ [inside] + Spermidine [outside] (rxn05652)
- Spermidine [inside] <=> Spermidine [outside] (rxn09266)
- H+ [outside] + Spermidine [outside] <=> H+ [inside] + Spermidine [inside] (rxn09660)
- Putrescine + decarboxy-S-adenosyl-L-methionine <=> 5-Methylthioadenosine + Spermidine (rxn11084)
- ATP [inside] + Spermine [outside] => ADP [inside] + Phosphate [inside] + Spermidine [inside] (rxn12492)
- S-Adenosyl-L-methionine + Putrescine => CO2 + 5-Methylthioadenosine + Spermidine (rxn13085)
- H2O + O2 + Spermine => H2O2 + Spermidine + 3-Aminopropanal (rxn13388, EC 1.5.3.16, 1.5.3.17)
- 4-Aminobutanal + 1,3-Propanediamine + FADH2 => H2O + FAD + Spermidine (rxn13906)
- H+ + Carboxyspermidine => CO2 + Spermidine (rxn15949, EC 4.1.1.-, 4.1.1.96)
- H2O + N1-aminopropylagmatine => Urea + Spermidine (rxn22961, EC 3.5.3.-, 3.5.3.24)
- H2O + O2 + N1-Acetylspermine => H2O2 + Spermidine + 3-Acetamidopropanal (rxn39432, EC 1.5.3.17)
- H+ + carboxyspermidine => CO2 + Spermidine (rxn50265)
- H2O + O2 + H+ + Thermospermine => H2O2 + Spermidine + 3-Aminopropanal (rxn54357)
- spermine monoaldehyde <=> Spermidine + Propenal (rxn56672)
Consumed in:
- H2O + O2 + Spermidine => H2O2 + 4-Aminobutanal + 1,3-Propanediamine (rxn01401, EC 1.5.3.14, 1.5.99.6)
- ATP + GSH + Spermidine => ADP + Phosphate + H+ + Glutathionylspermidine (rxn01403, EC 6.3.1.8, 6.3.1.9)
- Putrescine + Spermidine <=> 1,3-Propanediamine + Homospermidine (rxn01405, EC 2.5.1.44, 2.5.1.45)
- Spermidine + S-Adenosylmethioninamine => H+ + 5-Methylthioadenosine + Spermine (rxn02061, EC 2.5.1.16, 2.5.1.22)
- H2O + Spermidine + A <=> 4-Aminobutanal + 1,3-Propanediamine + AH2 (rxn06061, EC 1.5.99.6)
- Spermidine + [enzyme]-lysine <=> 1,3-Propanediamine + [eIF5A-precursor]-deoxyhypusine (rxn06900, EC 2.5.1.46)
- NAD + Spermidine <=> NADH + H+ + Dehydrospermidine (rxn07308, EC 2.5.1.46)
- Acetyl-CoA + Spermidine <=> CoA + H+ + N1-Acetylspermidine (rxn09264, EC 2.3.1.57)
- Acetyl-CoA + Spermidine <=> CoA + H+ + N8-Acetylspermidine (rxn09265, EC 2.3.1.57)
- H2O [inside] + Spermidine [inside] + Ubiquinone-6 [outside] => 4-Aminobutanal [inside] + 1,3-Propanediamine [inside] + Ubiquinol-6 [outside] (rxn09414)
- Spermidine [inside] + Ubiquinone-9 [outside] => 1,3-Propanediamine [inside] + Ubiquinol-6 [outside] (rxn12898)
- 3 4-Coumaroyl-CoA + Spermidine <=> 3 CoA + 3 H+ + N1,N5,N10-Tricoumaroyl spermidine (rxn15887, EC 2.3.1.-)
- H2O + O2 + Spermidine => H2O2 + Putrescine + 3-Aminopropanal (rxn15946, EC 1.5.3.17)
- Spermidine + S-Adenosylmethioninamine => 2 H+ + 5-Methylthioadenosine + Thermospermine (rxn16372, EC 2.5.1.79)
- Spermidine + EIF5A-LYSINE <=> 1,3-Propanediamine + CPD-9973 (rxn17644, EC 2.5.1.46)
- ATP + Spermidine + 3,4-dihydroxybenzoate-spermidine-citrate <=> PPi + AMP + H+ + N1-(3,4-dihydroxybenzoyl)-N8,N'8-citryl-bis(spermidine) (rxn21036)
- ATP + Citrate + Spermidine <=> PPi + AMP + H+ + N-citryl-spermidine (rxn21038)
- ATP + Spermidine + N-citryl-spermidine <=> PPi + AMP + H+ + N8,N'8-citryl-bis(spermidine) (rxn21039)
- Spermidine + 3 Caffeoyl-CoA => 3 CoA + 3 H+ + N1,N5,N10-Tricaffeoyl spermidine (rxn21583, EC 2.3.1.-)
- Spermidine + 3 Feruloyl-CoA <=> 3 CoA + 3 H+ + N1,N5,N10-Triferuloyl spermidine (rxn21584, EC 2.3.1.-, 2.3.1.M34)
- H2O + Spermidine + Acceptor <=> 4-Aminobutanal + 1,3-Propanediamine + Donor-H2 (rxn27209, EC 1.5.99.6)
- Spermidine + S-Adenosylmethioninamine <=> 2 H+ + 5-Methylthioadenosine + N4-aminopropylspermidine (rxn40959)
- 2 4-Coumaroyl-CoA + Spermidine <=> 2 CoA + 2 H+ + N1,N8-bis(coumaroyl)-spermidine (rxn42518, EC 2.3.1.249)
- Spermidine + 2 Sinapoyl-CoA <=> 2 CoA + 2 H+ + N1,N8-bis(sinapoyl)-spermidine (rxn43734, EC 2.3.1.248)
- Spermidine + 2 S-Adenosylmethioninamine <=> 2 H+ + 2 5-Methylthioadenosine + N4-bis(aminopropyl)spermidine (rxn45494, EC 2.5.1.128)
- ATP + GSH + Spermidine => ADP + Phosphate + H+ (rxn47459, EC 6.3.1.8)
- H2O + Spermidine + Sulfur-Acceptors <=> 2 H+ + 4-Aminobutanal + 1,3-Propanediamine + Donor-H2 (rxn48897)
- Spermidine + Sulfur-Acceptors <=> 3 H+ + 1,3-Propanediamine + 1-Pyrroline + Donor-H2 (rxn50166)
- Spermidine + [eIF5A protein]-L-lysine <=> 1,3-Propanediamine + [eIF5A protein]-deoxyhypusine (rxn50169)
- H2O + O2 + Spermidine => NH3 + H2O2 + N-(4-aminobutyl)-3-aminopropanal (rxn54691)
- 2-Oxoglutarate + Spermidine <=> L-Glutamate + 1-(3-aminopropyl)-4-aminobutanal (rxn57518)